MNXR207307: reaction in the MetaNetX namespace

Reaction: PMF (MNXM01) [side 1] + L-lysine (MNXM1364268) [side 1] + L-citrulline (MNXM1582139) [side 2] = PMF (MNXM01) [side 2] + L-lysine (MNXM1364268) [side 2] + L-citrulline (MNXM1582139) [side 1]
Mass and charge balanced. Transport between compartments.
Compounds:
- PMF (MNXM01; mnx:PMF), H, charge 1, SMILES [H+]
- L-lysine (MNXM1364268; chebi:32551), C6H15N2O2, charge 1, SMILES [NH3+]CCCC[C@H]([NH3+])C(=O)[O-]
- L-citrulline (MNXM1582139; vmhM:citr_L), C6H13N3O3, charge 0, SMILES NC(=O)NCCC[C@H]([NH3+])C(=O)[O-]

The same reaction in each source database:
- VMH r2410: h [cytosol] + L-lysine [cytosol] + L-citrulline [mitochondrion] => h [mitochondrion] + L-lysine [mitochondrion] + L-citrulline [cytosol]
